involved in biofilm formation CpxA-CpxR-CpxP (ECOLI)
Organism: Escherichia coli K-12
Type: Gene Ontology causal activity model

Activities:
1. protein sequestering activity, enabled by CpxP [direct assay: PMID 25207645]
   occurs in: outer membrane-bounded periplasmic space [PMID 9473036]
   part of: response to stress [PMID 9473036]
   directly negatively regulates (-) step 2 (CpxA phosphorelay sensor kinase activity) [direct assay: PMID 25207645]
2. phosphorelay sensor kinase activity, enabled by CpxA [direct assay: PMID 16176121]
   input: CpxR [PMID 16176121]
   occurs in: plasma membrane [PMID 17309111]
   part of: cell adhesion involved in biofilm formation [PMID 10483736]
   directly positively regulates (+) step 3 (CpxR DNA-binding transcription factor activity) [direct assay: PMID 16176121]
3. DNA-binding transcription factor activity, enabled by CpxR [direct assay: PMID 16077119]
   occurs in: cytosol [PMID 18304323]
   part of: regulation of cell-substrate adhesion [PMID 11830644]

Gene products: CpxA, CpxP, CpxR